Pathway figure: TSH−SPP1/TRB−TSH positive feedback loop mediates fat deposition of hepatocyte: Crosstalk between thyroid and liver
Paper: TSH−SPP1/TRβ−TSH positive feedback loop mediates fat deposition of hepatocyte: Crosstalk between thyroid and liver. Bin Huang, et al. Front Immunol. 2022;13:1009912. PMC9589424, F3
Automatic matches of the figure's words to Homo sapiens gene names (unchecked): DAO, BAD, MDM2, PFKFB2, INA

Caption: Expression changes of target genes of thyroid hormone signaling pathway in patients with non-alcoholic fatty liver disease (NAFLD) are mapped by colors. The color depth positively correlated with the degree value. Red represents increased while green represents decreased gene expression in NAFLD group compared with that in the health obese group.
